Tuba1a mouse PMID:22101068
Organism: Mus musculus
Type: Gene Ontology causal activity model
Gene products: Tuba1a

Activities:
1. activity of Tuba1a [PMID 22101068]
   part of: locomotory behavior [PMID 22101068]

2. activity of Tuba1a [PMID 22101068]
   part of: locomotory exploration behavior [PMID 22101068]

3. activity of Tuba1a [PMID 22101068]
   part of: cerebral cortex development [PMID 22101068]

4. activity of Tuba1a [PMID 22101068]
   part of: pyramidal neuron differentiation [PMID 22101068]

5. activity of Tuba1a [PMID 22101068]
   part of: microtubule cytoskeleton organization [PMID 22101068]